Pathway figure: Kinase-centered intracellular networks as therapeutic targets in TRD Schematic representation of intracellular kinase-dependent signaling pathways involved in neuroplastic regulation and antidepressant response
Paper: Role of Genetic and Epigenetic Biomarkers in Treatment-Resistant Depression: A Literature Review. Petra Sulić, et al. Genes (Basel). 2025 Dec;16(12). PMC12733114, F2
Possible Homo sapiens genes, matched automatically to the figure's text: TRD, EEF2K, EEF2, PDK1, MTOR, RHEB

Caption: Kinase-centered intracellular networks as therapeutic targets in TRD Schematic representation of intracellular kinase-dependent signaling pathways involved in neuroplastic regulation and antidepressant response. Under physiological conditions, antidepressant therapy activates kinase cascades including Akt–mTOR, MAPK/ERK, and eEF2K–eEF2, which promote synaptic protein synthesis, energy metabolism, and neuronal survival. In contrast, chronic stress and TRD are associated with inhibition of mTOR and ERK signaling, activation of GSK-3, and increased REDD1 and TSC expression, leading to impaired neuroplasticity, synaptic dysfunction, and cellular atrophy. Pharmacological activation of mTOR or inhibition of GSK-3 reverses these maladaptive changes, restoring dendritic spine formation and synaptogenesis. Molecular processes regulated by these pathways include gene transcription, apoptosis, autophagy, cell-cycle progression, protein synthesis, and inflammatory response. Collectively, these kinase networks integrate metabolic, structural, and transcriptional mechanisms that converge on neuronal plasticity, regeneration, and resilience in TRD. Akt, protein kinase B; eEF2, eukaryotic elongation factor 2; eEF2K, eukaryotic elongation factor 2 kinase; ERK, extracellular signal-regulated kinase; GSK-3, glycogen synthase kinase 3; JNK, c-Jun N-terminal kinase; MEK, mitogen-activated protein kinase kinase; MKP-1, mitogen-activated protein kinase phosphatase-1; mTOR, mechanistic target of rapamycin; PDK1, 3-phosphoinositide-dependent protein kinase-1; p38, p38 mitogen-activated protein kinase; REDD1, regulated in development and DNA damage response 1; RHEB, Ras homolog enriched in brain; SK6, ribosomal protein S6 kinase beta-1; TSC, tuberous sclerosis complex
